MNXR132786: N-acetylneuraminate synthase

Reaction: N-Propanoylmannosamine + H(+) + phosphoenolpyruvate + H2O = N-Propanoylneuraminate + phosphate
Mass and charge balanced.
EC numbers: 2.5.1.56 (N-acetylneuraminate synthase)

The same reaction in each source database:
- SABIO-RK 6544: Phosphoenolpyruvate + H2O + N-Propanoylmannosamine = Phosphate + N-Propanoylneuraminate
